Opportunistic intruders: how viruses orchestrate ER functions to infect cells
Opportunistic intruders: how viruses orchestrate ER functions to infect cells. Madhu Sudhan Ravindran, et al. Nat Rev Microbiol. ;14(7):407-420. PMC5272919, F3

Viruses can co-opt functions that are associated with the endoplasmic reticulum (ER) to achieve the four crucial later steps in infection — replication, assembly, morphogenesis and egress. a | Genome replication. During this process, the replication proteins of numerous viruses rearrange the ER membrane to generate membranous structures with different morphologies and terminologies, such as invaginated vesicles (for dengue virus (DENV) and West Nile virus (WNV)) and double-membrane vesicles (DMVs; for hepatitis C virus (HCV), poliovirus and enterovirus 71 (EV71)). These replication sites act to increase the local concentrations of viral and host components that are essential for RNA replication, and enable different steps of the replication process to be coordinated efficiently. b | Assembly. Virus assembly can be tightly coupled to, and coordinated with, genome replication, as exemplified in HCV. To initiate the assembly of viral progeny, a lipid droplet recruits viral core proteins to its surface and delivers them to the site of assembly. In one model of HCV virion assembly, core proteins capture the newly replicated positive-sense RNA ((+)RNA) that extrudes from the neighbouring DMV, forming the nucleocapsid. The nucleocapsid may then bud into the lumen of the ER, generating a newly assembled enveloped virus particle that contains the structural glycoproteins E1 and E2. c | Morphogenesis. Morphogenesis of the assembled HCV particle continues in the ER, with the acquisition of lipoproteins on its surface to generate the mature ‘lipoviral’ HCV particle that is poised to exit the host cell. For rotavirus, ER-dependent morphogenesis is initiated when its membrane protein non-structural protein 4 (NSP4) induces calcium release from the ER. This triggers a signalling cascade that delivers the structural proteins VP4 and VP7, with assistance from NSP4, to the ER membrane assembly site. The VP4–NSP4–VP7 complex recruits the double-layer particle (DLP) and deforms the membrane to form a transient enveloped intermediate in the lumen of the ER. Following the removal of the ER-derived lipid bilayer, VP7 correctly assembles on the surface of the mature infectious triple-layer particle (TLP), with the simultaneous release of NSP4. The morphologically matured virion then exits the host cell through lysis or secretion. d | Egress. The final step of infection is egress of the mature virion. Viruses that mature in the ER co-opt the ER-dependent secretory pathway to access the extracellular milieu. Examples of using this strategy can be found in egress of the mature HCV, rotavirus and parvovirus particles. Additionally, the ER could also have specific components, such as the KDEL receptor in the case of DENV, that are hijacked to promote exit. COPII, coat protein complex II.
